mespba (ZFIN:ZDB-GENE-000406-9)
Organism: Danio rerio
Type: Gene Ontology causal activity model

Annotated activities:
- mespba has DNA-binding transcription factor activity [sequence similarity: PMID 10725245]
- mespba acts causally upstream of or within determination of heart left/right asymmetry [genetic interaction: PMID 27554166]
- mespba acts causally upstream of or within somitogenesis [mutant phenotype: PMID 10725245]
- mespba acts causally upstream of or within somite specification [genetic interaction: PMID 27385009]
- mespba acts causally upstream of or within response to retinoic acid [direct assay: PMID 18261720]
- mespba acts causally upstream of or within regulation of skeletal muscle tissue development [genetic interaction: PMID 25725067]
- mespba acts causally upstream of or within anterior/posterior pattern specification [mutant phenotype: PMID 10725245]
- mespba acts causally upstream of or within somite rostral/caudal axis specification [genetic interaction: PMID 27385009]
- mespba acts causally upstream of or within blood vessel endothelial cell fate specification [mutant phenotype: PMID 27554166]
Other statements:
- mespba (located in nucleus) [curator inference: PMID 10725245]